Fluorouracil sodium salt
KEGG drug D07974

## Properties
Formula: C4H3FN2O2. xNa

## Efficacy
Antineoplastic, Antimetabolite

## Targets
TYMS

## Pathways of the targets
Pyrimidine metabolism (hsa00240)
One carbon pool by folate (hsa00670)

## Metabolism
Enzyme: DPYD

## Class
Antineoplastic
DG02018  Antimetabolite
DG01958  Nucleic acid derivative, antineoplastic
DG01935  Fluoropyrimidine antineoplastic
Metabolizing enzyme substrate
DG02984  DPYD substrate

## Classification
Anatomical Therapeutic Chemical (ATC) classification > L ANTINEOPLASTIC AND IMMUNOMODULATING AGENTS > L01 ANTINEOPLASTIC AGENTS > L01B ANTIMETABOLITES > L01BC Pyrimidine analogues > L01BC02 Fluorouracil
Drug groups > Antineoplastic > DG02018  Antimetabolite > DG01958  Nucleic acid derivative, antineoplastic > DG01935  Fluoropyrimidine antineoplastic > DG00687  Fluorouracil
Drug groups > Metabolizing enzyme substrate > DG02984  DPYD substrate > DG00687  Fluorouracil
Target-based classification of drugs > Enzymes > Transferases (EC2) > Methyltransferases > TYMS
Drug metabolizing enzymes and transporters [br08309.html] > Drug metabolizing enzymes

## Comment
ATC code: L01BC02
Chemical structure group: DG00687
Product (DG00687): D00584<JP/US>

## Cross-references
PubChem: 96024669
LigandBox: D07974
